L-Malate (cpd00130) in ModelSEED biochemistry

formula C4H4O5, charge -2, mass 132.0; SMILES O=C([O-])C[C@H](O)C(=O)[O-]; InChIKey BJEPYKJPYRNKOW-REOHCLBHSA-L

Synonyms: (2S)-2-hydroxybutanedioate; (S)-malate; (S)-malic acid; (S)-Malate; L-2-Hydroxybutanedioic acid; L-Apple acid; L-Malic acid; L-apple acid

KEGG C00149; MetaCyc MAL; ChEBI 15589; BiGG mal__L

Formed in:
- Oxaloacetate + FADH2 => FAD + L-Malate (rxn00935, EC 1.1.5.4)
- Oxaloacetate + L-Lactate <=> Pyruvate + L-Malate (rxn01054, EC 1.1.99.7)
- L-Malate [outside] + Na+ [outside] <=> L-Malate [inside] + Na+ [inside] (rxn05207)
- H+ [inside] + L-Malate [inside] + D-Lactate [outside] + Na+ [outside] <=> H+ [outside] + L-Malate [outside] + D-Lactate [inside] + Na+ [inside] (rxn05208)
- 2 H+ [outside] + L-Malate [outside] + L-Lactate [inside] + Na+ [inside] <=> 2 H+ [inside] + L-Malate [inside] + L-Lactate [outside] + Na+ [outside] (rxn05604)
- H+ [outside] + L-Malate [outside] <=> H+ [inside] + L-Malate [inside] (rxn05605, EC 2.A.56.-.-)
- 2 H+ [outside] + L-Malate [outside] <=> 2 H+ [inside] + L-Malate [inside] (rxn08865)
- 3 H+ [outside] + L-Malate [outside] <=> 3 H+ [inside] + L-Malate [inside] (rxn08866)
- L-Malate [inside] <=> L-Malate [outside] (rxn08868)
- 2-Oxoglutarate [inside] + L-Malate [outside] <=> 2-Oxoglutarate [outside] + L-Malate [inside] (rxn09699)
- Phosphate [outside] + L-Malate [inside] <=> Phosphate [inside] + L-Malate [outside] (rxn09739)
- Succinate [outside] + L-Malate [inside] <=> Succinate [inside] + L-Malate [outside] (rxn09767)
- L-Malate [outside] + Citrate [inside] <=> L-Malate [inside] + Citrate [outside] (rxn09779)
- Oxaloacetate [inside] + L-Malate [outside] <=> Oxaloacetate [outside] + L-Malate [inside] (rxn09836)
- 2 H+ [outside] + L-Malate [outside] + Na+ [inside] + Lactate [inside] <=> 2 H+ [inside] + L-Malate [inside] + Na+ [outside] + Lactate [outside] (rxn11137)
- H+ [outside] + L-Malate [third compartment] <=> H+ [inside] + L-Malate [inside] (rxn12446)
- H2O + D,L-malic semialdehyde + NAD-P-OR-NOP <=> 2 H+ + L-Malate + NADH-P-OR-NOP (rxn24126, EC 1.2.1.5)
- L-Glutamate [inside] + L-Malate [outside] <=> L-Glutamate [outside] + L-Malate [inside] (rxn29243)
- H2O [inside] + Fumarate [outside] <=> L-Malate [outside] (rxn30674)
- Acetyl-CoA + Glyoxalate => CoA + L-Malate (rxn30728)
- L-Malate [inside] + Isocitrate [outside] <=> L-Malate [outside] + Isocitrate [inside] (rxn34509)
- H2O + NADP + D,L-malic semialdehyde => NADPH + 2 H+ + L-Malate (rxn37261, EC 1.2.1.5)
- H2O + NAD + D,L-malic semialdehyde => NADH + 2 H+ + L-Malate (rxn37262, EC 1.2.1.5)
- H2O + Malyl-CoA => CoA + H+ + L-Malate (rxn40362, EC 3.1.2.30)
- Oxaloacetate + 2 H+ + 2 e- <=> L-Malate (rxn41703)
- H2O + NADP + (3R)-3-hydroxy-4-oxobutanoate => NADPH + 2 H+ + L-Malate (rxn44547, EC 1.2.1.4)
- L-Malate [outside] + L-Lactate [inside] <=> L-Malate [inside] + L-Lactate [outside] (rxn58574)
- Oxaloacetate [inside] + 2 H+ [inside] + 2 e- [outside] <=> L-Malate [inside] (rxn59210)
- H2O + NADP + (2R)-2-hydroxy-4-oxobutanoate => NADPH + 2 H+ + L-Malate (rxn60473)
Consumed in:
- NAD + L-Malate <=> NADH + CO2 + Pyruvate (rxn00159, EC 1.1.1.38, 1.1.1.39)
- NADP + L-Malate <=> NADPH + CO2 + Pyruvate (rxn00161, EC 1.1.1.40)
- NAD + L-Malate <=> NADH + Oxaloacetate + H+ (rxn00248, EC 1.1.1.299, 1.1.1.37)
- NADP + L-Malate <=> NADPH + Oxaloacetate + H+ (rxn00249, EC 1.1.1.299, 1.1.1.82)
- O2 + L-Malate => H2O2 + Oxaloacetate (rxn00264, EC 1.1.3.3)
- Succinyl-CoA + L-Malate <=> Succinate + Malyl-CoA (rxn00286, EC 2.8.3.-, 2.8.3.22)
- CoA + H+ + L-Malate <=> H2O + Acetyl-CoA + Glyoxalate (rxn00330, EC 2.3.3.9, 4.1.3.2)
- L-Malate <=> H2O + Fumarate (rxn00799, EC 4.2.1.2)
- ATP + CoA + L-Malate <=> ADP + Phosphate + Malyl-CoA (rxn00934, EC 6.2.1.9)
- L-Malate + 1-O-Sinapoyl-beta-D-glucose <=> D-Glucose + Sinapoyl malate (rxn02382, EC 2.3.1.92)
- L-Malate + A <=> Oxaloacetate + AH2 (rxn05815, EC 1.1.5.4)
- L-Malate + Ubiquinone-8 => Oxaloacetate + Ubiquinol-8 (rxn08900, EC 1.1.5.4, 1.1.99.16)
- L-Malate + Menaquinone 8 <=> Oxaloacetate + Menaquinol 8 (rxn08901, EC 1.1.99.16)
- L-Malate + Menaquinone6 <=> Oxaloacetate + Menaquinol6 (rxn10985, EC 1.1.99.16)
- H+ + L-Malate => CO2 + L-Lactate (rxn11132, EC 4.1.1.101)
- L-Malate [inside] + Mal-EIIBC-phosphate [outside] <=> maltose-6-phosphate [outside] + Mal-EIIBC [outside] (rxn11136)
- L-Malate + Q <=> Oxaloacetate + QH2 (rxn12196)
- L-Malate + Q <=> Oxaloacetate + Ubiquinol-8 (rxn13852)
- L-Malate + 1-O-Sinapoyl-beta-D-glucose <=> beta-D-Glucose + Sinapoyl malate (rxn15399, EC 2.3.1.92)
- L-Malate + 1-O-Sinapoyl-beta-D-glucose <=> Sinapoyl malate + alpha-D-Glucose (rxn15400, EC 2.3.1.92)
- L-Malate + Quinones <=> Oxaloacetate + Reduced-Quinones (rxn20069, EC 1.1.5.4)
- L-Malate + NAD-P-OR-NOP <=> Oxaloacetate + H+ + NADH-P-OR-NOP (rxn21133, EC 1.1.1.299)
- L-Malate + Caffeoyl-CoA <=> CoA + Phaseolic acid (rxn21141)
- UDP-N-acetylglucosamine + L-Malate <=> UDP + H+ + GlcNAc-Mal (rxn27003)
- L-Malate + Menaquinones <=> Oxaloacetate + Menaquinols (rxn27006, EC 1.1.5.4)
- L-Malate + Acceptor <=> Oxaloacetate + Donor-H2 (rxn27977, EC 1.1.99.16)
- L-Malate => Oxaloacetate + 2 H+ (rxn28275, EC 1.1.1.39)
- 1.515 Oxaloacetate + 0.676 Glyoxalate + 0.746 L-Malate + 1.562 Citrate + 0.555 Oxalate + 1.724 cis-Aconitate <=> Organic_acids (rxn31600)
- L-Malate + Vitamin K1 <=> Oxaloacetate + Phytonadiol (rxn36757, EC 1.1.5.4)
- L-Malate + p-Benzosemiquinone <=> Oxaloacetate + H+ + Quinol (rxn36758, EC 1.1.5.4)
- L-Malate + 2-Demethylmenaquinone 8 <=> Oxaloacetate + 2-Demethylmenaquinol 8 (rxn36759, EC 1.1.5.4)
- L-Malate + Demethylphylloquinone <=> Oxaloacetate + 3-phytyl-1,4-naphtoquinol (rxn36760, EC 1.1.5.4)
- L-Malate + Ubiquinone-9 => Oxaloacetate + ubiquinol(9) (rxn36761, EC 1.1.5.4)
- L-Malate + Ubidecarenone => Oxaloacetate + ubiquinol(10) (rxn36762, EC 1.1.5.4)
- 2 H+ + L-Malate + Plastoquinone A <=> Oxaloacetate + plastoquinol A (rxn37602, EC 1.1.5.4)
- L-Malate + Ubiquinone-8 <=> Oxaloacetate + ubiquinol(8) (rxn37603, EC 1.1.5.4)
- L-Malate + C15602 <=> Oxaloacetate + p-Hydroquinone (rxn39263)
- L-Malate + ETR-Quinones <=> Oxaloacetate + ETR-Quinols (rxn48263)
- L-Malate + a menaquinone <=> Oxaloacetate + a menaquinol (rxn49927)
- L-Malate + a_quinone <=> Oxaloacetate + a quinol (rxn52199)
- L-Malate [inside] + ETR-Quinones [outside] <=> Oxaloacetate [inside] + ETR-Quinols [outside] (rxn58723)
- L-Malate [inside] + MK-9 [outside] <=> Oxaloacetate [inside] + MKH2-9 [outside] (rxn58829)